Insights into the Evolving Roles of Circular RNAs in Cancer
Insights into the Evolving Roles of Circular RNAs in Cancer. Katherine Louise Harper, et al. Cancers (Basel). 2021 Aug;13(16):4180. PMC8391132, F2

Model of miRNA sponging pathways. (A) circRNA sponging occurs upon expression of circRNA containing multiple miRNA target regions that function to sequester miRNA resulting in mRNA target upregulation. (B) The canonical RNAi pathway sees miRNA being loaded into the RISC complex allowing targeted degradation of corresponding mRNA resulting in down regulation. (C) miRNA sponging can be induced artificially through the expression of a miRNA cassette that contains multiple miRNA target sites for the miRNA of interest. Reporter genes are often included for selection or screening.

Possible Homo sapiens genes, matched automatically to the figure's text: SCPEP1, DICER1, TARBP2, TARBP2P1, NCOA6, AGO2
